Dichlorotoluene Degradation (MetaCyc pathway class)

ModelSEED biochemistry holds 25 reactions in this class.

Broader classes: Chlorotoluene Degradation; Chloroaromatic Compound Degradation; Chlorinated Compound Degradation; Aromatic Compound Degradation; Degradation/Utilization/Assimilation

Pathways whose reactions all fall in this class (3):
- 2,4-dichlorotoluene degradation (10 reactions)
- 2,5-dichlorotoluene degradation (8 reactions)
- 3,4-dichlorotoluene degradation (7 reactions)